Pathway: 1,6-anhydro-N-acetylmuramate degradation
Organism: Pseudoalteromonas translucida (strain TAC 125)

Class: Amino-sugar metabolism

Member: Anhydro-N-acetylmuramic acid kinase, gene anmK (PSHAb0124), UniProt Q3ICY1, EC 2.7.1.170
  1,6-anhydro-N-acetyl-beta-muramate + ATP + H2O = N-acetyl-D-muramate 6-phosphate + ADP + H(+) [RHEA:24952]
  Evidence for the pathway: by sequence model
